psy2
Schizosaccharomyces pombe, Gene Ontology annotations (PomBase)

Regulator gene: SPBC216.01c, serine/threonine protein phosphatase PP4 regulatory subunit 3 Psy2

Activated targets (1):
- pph3 (SPBC26H8.05c), serine/threonine protein phosphatase: target of protein phosphatase activator activity, experiment, during or as part of negative regulation of sister chromatid cohesion, PMID 28438891
